Complex: Polycomb repressive complex 1
Organism: Mus musculus
Source: CORUM 5.0

Subunits:
- Bmi1
- Cbx2
- Pcgf2
- Phc1